The refined scheme of the glyoxylate regeneration cycle, now termed ethylmalonyl-CoA pathway (right), and its connection to the serine cycle (left)
The Expanding World of Methylotrophic Metabolism. Ludmila Chistoserdova, et al. Annu Rev Microbiol. ;63:477-499. PMC2827926, F3

The refined scheme of the glyoxylate regeneration cycle, now termed ethylmalonyl-CoA pathway (right), and its connection to the serine cycle (left). Gene names are shown in blue. Each of these genes has been mutated in Methylobacterium extorquens AM1 and the mutant phenotypes analyzed. The gene for succinyl-CoA hydrolase remains unknown.

Automatic matches of the figure's words to Homo sapiens gene names (unchecked): GCK, HPR, MSD
